Organism: Homo sapiens
Source: UniProt family, subfamily

Members (10):
1. SLC30A1, SLC30A10, SLC30A2, SLC30A3, SLC30A4, SLC30A5, SLC30A6, SLC30A7, SLC30A8, SLC30A9

Category: SLC30A